B3gnt5, UDP-GlcNAc:betaGal beta-1,3-N-acetylglucosaminyltransferase 5 (Mus musculus)

Lipid-related gene in the LIPID MAPS Proteome Database (LMP006601). Gene ID 108105. UniProt Q8BGY6.

Synonyms: beta3GnT5
Alternate names: lactosylceramide 1,3-N-acetyl-beta-D-glucosaminyltransferase; BGnT-5; beta3Gn-T5; lc3 synthase; beta-1,3-Gn-T5; lc(3)Cer synthase; lactotriaosylceramide synthase; beta-1,3-N-acetylglucosaminyltransferase 5; UDP-GlcNAc:beta-Gal beta-1,3-N-acetylglucosaminyltransferase 5
Map Location: 16 16 B1
EC Number: 2.4.1.206
Catalytic Activity: UDP-N-acetyl-D-glucosamine + beta-D- galactosyl-(1->4)-beta-D-glucosyl-(1<->1)-ceramide = UDP + N- acetyl-beta-D-glucosaminyl-(1->3)-beta-D-galactosyl-(1->4)-beta-D- glucosyl-(1<->1)-ceramide. {ECO:0000269 PubMed:11384981}.
Function: Beta-1,3-N-acetylglucosaminyltransferase that plays a key role in the synthesis of lacto- or neolacto-series carbohydrate chains on glycolipids, notably by participating in biosynthesis of HNK-1 and Lewis X carbohydrate structures. Has strong activity toward lactosylceramide (LacCer) and neolactotetraosylceramide (nLc(4)Cer; paragloboside), resulting in the synthesis of Lc(3)Cer and neolactopentaosylceramide (nLc(5)Cer), respectively. Plays a central role in regulating neolacto-series glycolipid synthesis during embryonic development.
Pathway: Protein modification; protein glycosylation.
Similarity: Belongs to the glycosyltransferase 31 family. {ECO:0000305}.
Subcellular Location: Golgi apparatus membrane {ECO:0000250}; Single-pass type II membrane protein {ECO:0000250}.
Tissue Specificity: Highly expressed in adult spleen, placenta and cerebellar Purkinje cells where it colocalized with HNK-1. Expressed at lower level in brain, lung, thymus and muscle. {ECO:0000269 PubMed:11384981}.
KEGG pathways: Glycosphingolipid biosynthesis - lacto and neolacto series; Metabolic pathways
GO function: beta-galactosyl-N-acetylglucosaminylgalactosylglucosyl-ceramide beta-1,3-acetylglucosaminyltransferase activity (ISS); galactosyltransferase activity (IEA); lactosylceramide 1,3-N-acetyl-beta-D-glucosaminyltransferase activity (IEA); lipopolysaccharide N-acetylglucosaminyltransferase activity (IDA)
GO process: central nervous system development (ISS); lipopolysaccharide biosynthetic process (IDA); protein glycosylation (IEA); sphingolipid biosynthetic process (TAS)
GO component: Golgi apparatus (IEA); integral component of membrane (IEA); intracellular (ISS)
Domains: Glycosyl transferase, family 31